# Terbucarb
KEGG compound C19129

Properties:
- Formula: C17H27NO2
- Exact mass: 277.2042
- Mol weight: 277.4018

Classification:
- Pesticides > Obsolete pesticides > Herbicides > Others

Cross-references:
- CAS: 1918-11-2
- PubChem: 124489801
- ChEBI: 82250
